ModelSEED biochemistry: EC 1.18.-

1 reactions.

rxn04160 | ATP-dependent ferredoxin:protochlorophyllide-a 7,8-oxidoreductase | H2O + ATP + H+ + Protochlorophyllide <=> ADP + Phosphate + Chlorophyllide | EC 1.18.-.-, 1.3.7.7; KEGG R06282; not balanced as written (CI:-2)